MNXR197634: reaction in the MetaNetX namespace

Reaction: UDP + apigeninidin 5-O-glucoside + H(+) = UDP-alpha-D-glucose + Apigeninidin
Mass and charge balanced.
Compounds:
- UDP (MNXM1102128; chebi:58223), C9H11N2O12P2, charge -3, SMILES O=C1C=CN([C@@H]2O[C@H](COP(=O)([O-])OP(=O)([O-])[O-])[C@@H](O)[C@H]2O)C(=O)N1
- apigeninidin 5-O-glucoside (MNXM1368261; seedM:cpd34619), C21H20O9, charge 0, SMILES O=C1C=C2OC(C3=CC=C(O)C=C3)=CC=C2C(O[C@@H]2O[C@H](CO)[C@@H](O)[C@H](O)[C@H]2O)=C1
- H(+) (MNXM1; mnx:PROTON), H, charge 1, SMILES [H+]
- UDP-alpha-D-glucose (MNXM1364019; chebi:58885), C15H22N2O17P2, charge -2, SMILES O=C1C=CN([C@@H]2O[C@H](COP(=O)([O-])OP(=O)([O-])O[C@H]3O[C@H](CO)[C@@H](O)[C@H](O)[C@H]3O)[C@@H](O)[C@H]2O)C(=O)N1
- Apigeninidin (MNXM1368493; seedM:cpd05481), C15H10O4, charge 0, SMILES O=C1C=C(O)C2=CC=C(C3=CC=C(O)C=C3)OC2=C1

The same reaction in each source database:
- ModelSEED rxn46819: UDP-glucose + H+ + Apigeninidin = UDP + apigeninidin 5-O-glucoside
